MNXR181479: alcohol dehydrogenase [NAD(P)+]

Reaction: NADH + Eicosanal = levopimaradienol + NAD(+)
Not balanced or not checked.
Compounds:
- NADH (MNXM10; chebi:57945), C21H27N7O14P2, charge -2, SMILES NC(=O)C1=CN([C@@H]2O[C@H](COP(=O)([O-])OP(=O)([O-])OC[C@H]3O[C@@H](N4C=NC5=C4N=CN=C5N)[C@H](O)[C@@H]3O)[C@@H](O)[C@H]2O)C=CC1
- Eicosanal (MNXM51868; chebi:196292), C20H40O, charge 0, SMILES CCCCCCCCCCCCCCCCCCCC=O
- levopimaradienol (MNXM734877; metacycM:CPD-8705), C20H32O, charge 0, SMILES CC(C)C1=CC[C@H]2C(=C1)CCC1[C@](C)(CO)CCC[C@@]12C
- NAD(+) (MNXM8; chebi:57540), C21H26N7O14P2, charge -1, SMILES NC(=O)C1=CC=C[N+]([C@@H]2O[C@H](COP(=O)([O-])OP(=O)([O-])OC[C@H]3O[C@@H](N4C=NC5=C4N=CN=C5N)[C@H](O)[C@@H]3O)[C@@H](O)[C@H]2O)=C1
EC numbers: 1.1.1.71 (alcohol dehydrogenase [NAD(P)(+)])

The same reaction in each source database:
- ModelSEED rxn36152 (alcohol dehydrogenase [NAD(P)+]; ALCOHOL-DEHYDROGENASE-NADP+-RXN.c.metaexp.CPD-7882_CPD-8705_NAD_NADH; alcohol dehydrogenase [NAD(P)]; alcohol:NAD(P)+ oxidoreductase; aldehyde reductase (NADPH/NADH); retinal reductase): NAD + 9 H+ + levopimaradienol = NADH + eicosanal
